Relations of Homo sapiens MIR891A in Comparative Toxicogenomics Database, through Pathway Commons

MIR891A is affected by benzo[a]pyrene [PMID 27901495]; microcystin-LR [PMID 29518473]; progesterone [PMID 22950660]; sodium arsenite [PMID 28972549].